Cas-mediated activation of the SRE
Cas Mediates Transcriptional Activation of the Serum Response Element by Src. Yaron Hakak, et al. Mol Cell Biol. 1999 Oct;19(10):6953-6962. PMC84690, F9

Model for Cas-mediated activation of the SRE. Kinase-active Src directly binds to Cas. This association leads to the coupling of Grb2 with Shc and Shp-2 by yet undetermined means. The induced association of Grb2 with Shc and/or Shp-2 may signal to the Ras/Mek/Erk pathway. Activation of the Erk MAPK pathway can then lead to SRE-dependent transcriptional activation. Other Src-dependent signaling pathways that are not shown may also result in activation of Ras and signaling to SREs.
